SynGO synapse annotation of Rap2a
GO-CAM causal activity model. Organism: Rattus norvegicus.
Rationale: Subcellular fractionation experiments indicate that RAP2A is present in the crude synaptic membrane fraction and the crude synaptic vesicle fraction, but not the synaptic soluble cytoplasm fraction.. Experimental description: Subcellular fractionation of rat brains was performed based on published protocols (Huttner et al., 1983; Mizoguchi et al., 1989). Briefly, 10 male Sprague- Dawley rats (200-250 g) were anaesthetized, decapitated, and cortices were isolated in 0.32 M sucrose.
Gene products: Rap2a

Annotated activities:
1. activity of Rap2a [cell fractionation, immunodetection assay, qualitative western immunoblotting: PMID 20159449]
   occurs in: synaptic membrane (part of forebrain) [PMID 20159449]